# 3-Hydroxy-7,8-dimethoxy-6-isopropoxy-2-naphthoyl-CoA
KEGG compound C21324

[Properties]
* Formula: C37H52N7O21P3S
* Exact mass: 1055.2150
* Mol weight: 1055.83

[Reactions]
* 3-Hydroxy-7,8-dimethoxy-6-isopropoxy-2-naphthoate + CoA <=> 3-Hydroxy-7,8-dimethoxy-6-isopropoxy-2-naphthoyl-CoA (R11390)

[Pathways]
* Biosynthesis of enediyne antibiotics (map01059)
* Metabolic pathways (map01100)
* Biosynthesis of secondary metabolites (map01110)

[Modules]
* Kedarcidin 2-hydroxynaphthoate moiety biosynthesis, malonyl-CoA => 3,6,8-trihydroxy-2-naphthoate => 3-hydroxy-7,8-dimethoxy-6-isopropoxy-2-naphthoyl-CoA (M00831)

[Cross-references]
* PubChem: 319902571
